Fatty acid biosynthesis pathways (a) and the TCA (glycerolipid) metabolism pathways (b) of Mychonastes homosphaera
Genome analyses provide insights into the evolution and adaptation of the eukaryotic Picophytoplankton Mychonastes homosphaera. Changqing Liu, et al. BMC Genomics. 2020;21:477. PMC7354681, F11

Fatty acid biosynthesis pathways (a) and the TCA (glycerolipid) metabolism pathways (b) of Mychonastes homosphaera. ACC: acetyl-CoA carboxylase, MAT: malonyl-CoA:ACP transacylase, KAS3: the beta-ketoacyl-acyl-carrier protein synthase 3, KAS1/2: the beta-ketoacyl-acyl-carrier-protein synthase, KAR: the 3-oxoacyl-ACP reductase, HAD: the beta-hydroxyacyl-ACP dehydrase, EAR: enoyl-ACP reductase, OAH: oleoyl-acyl-carrier-protein hydrolase, PAH: palmitoyl-protein thioesterase, GK: glycerol kinase, GPAT: glycerol-3phosphate O-acyltransferase, AGPAT: 1-acylglycerol-3phosphate O-acyltransferase, PP: phosphatidate phosphatase, DGAT: acyl-CoA:diacylglycerol acyltransferase, PDAT: phospholipid:diacylglycerol acyltransferase. Each coloured square represents a homologous gene, and different color represent different species. Pathway reconstruction was performed for fatty acid biosynthesis and TCA synthesis based on the KEGG database
